Drug: Glyburide and metformin hydrochloride
KEGG drug D10266
Also called: Glibenclamide and metformin hydrochloride; Glucovance (TN)

Properties
* Component: Glibenclamide, Glyburide, Metformin hydrochloride

Efficacy
* Antidiabetic

Diseases
* Type II diabetes mellitus

Class
* Antidiabetic agent
* DG02044  Hypoglycemic agent
* DG03033  Combination of metformin and sulfonylurea

Products
* GLYBURIDE AND METFORMIN HYDROCHLORIDE (A-S Medication Solutions), GLYBURIDE AND METFORMIN HYDROCHLORIDE (A-S Medication Solutions), GLYBURIDE AND METFORMIN HYDROCHLORIDE (Actavis Pharma), GLYBURIDE AND METFORMIN HYDROCHLORIDE (Aurobindo Pharma Limited), GLYBURIDE AND METFORMIN HYDROCHLORIDE (Bryant Ranch Prepack), GLYBURIDE AND METFORMIN HYDROCHLORIDE (Bryant Ranch Prepack), GLYBURIDE AND METFORMIN HYDROCHLORIDE (Bryant Ranch Prepack), GLYBURIDE AND METFORMIN HYDROCHLORIDE (Cadila Healthcare Limited), GLYBURIDE AND METFORMIN HYDROCHLORIDE (Denton Pharma), GLYBURIDE AND METFORMIN HYDROCHLORIDE (DirectRX), GLYBURIDE AND METFORMIN HYDROCHLORIDE (Northwind Pharmaceuticals), GLYBURIDE AND METFORMIN HYDROCHLORIDE (NuCare Pharmaceuticals), GLYBURIDE AND METFORMIN HYDROCHLORIDE (NuCare Pharmaceuticals), GLYBURIDE AND METFORMIN HYDROCHLORIDE (NuCare Pharmaceuticals), GLYBURIDE AND METFORMIN HYDROCHLORIDE (NuCare Pharmaceuticals), GLYBURIDE AND METFORMIN HYDROCHLORIDE (NuCare Pharmaceuticals), GLYBURIDE AND METFORMIN HYDROCHLORIDE (Preferred Pharmaceuticals), GLYBURIDE AND METFORMIN HYDROCHLORIDE (Preferred Pharmaceuticals), GLYBURIDE AND METFORMIN HYDROCHLORIDE (Preferred Pharmaceuticals), GLYBURIDE AND METFORMIN HYDROCHLORIDE (Rising Health), GLYBURIDE AND METFORMIN HYDROCHLORIDE (Unit Dose Services), GLYBURIDE AND METFORMIN HYDROCHLORIDE (Zydus Pharmaceuticals (USA)), GLYBURIDE-METFORMIN HYDROCHLORIDE (Heritage Pharmaceuticals Inc. d/b/a Avet Pharmaceuticals)

Classification
* Anatomical Therapeutic Chemical (ATC) classification > A ALIMENTARY TRACT AND METABOLISM > A10 DRUGS USED IN DIABETES > A10B BLOOD GLUCOSE LOWERING DRUGS, EXCL. INSULINS > A10BD Combinations of oral blood glucose lowering drugs > A10BD02 Metformin and sulfonylureas
* USP drug classification > Blood Glucose Regulators > Antidiabetic Combinations > Glyburide/ Metformin Hydrochloride
* Drug groups > Antidiabetic agent > DG02044  Hypoglycemic agent > DG03033  Combination of metformin and sulfonylurea
* Drug classes > Antidiabetic agent > DG02044  Hypoglycemic agent

Comment
* ATC code: A10BD02
* Product: D10266<US>

Cross-references
* PubChem: 163312297
